HOPX: innate immunity interactions
Curated in InnateDB. Organism: Homo sapiens.

- GATA3 physically associates with the HOPX gene (physical association; HOPX DNA). chromatin immunoprecipitation assay, T-helper 1 cell, peripheral blood, PMID 23232398
- GATA3 physically associates with the HOPX gene (physical association; HOPX DNA). chromatin immunoprecipitation assay, T-helper 2 cell, peripheral blood, PMID 23232398